Lipoprotein biosynthesis (signal peptide cleavage) in Sulfurihydrogenibium sp. (strain YO3AOP1)

Class: Protein modification

Member: Lipoprotein signal peptidase, gene lspA (SYO3AOP1_0195), UniProt B2V758, EC 3.4.23.36
  Release of signal peptides from bacterial membrane prolipoproteins. Hydrolyzes -Xaa-Yaa-Zaa-|-(S,diacylglyceryl)Cys-, in which Xaa is hydrophobic (preferably Leu), and Yaa (Ala or Ser) and Zaa (Gly or Ala) have small, neutral side chains.
  Location: Cell inner membrane; Multi-pass membrane protein
  Function: This protein specifically catalyzes the removal of signal peptides from prolipoproteins.
  Evidence for the pathway: by sequence model
